Relations between molecules in a Homo sapiens pathway from PathBank.
The pairs below are inferred automatically from reactions and complexes. Any citations are for those, not for the pair itself.

Aldoifosfamide is consumed under control of ALDH1A1.
acrolein is consumed under control of ALDH1A1 [PMID 22339434]; ALDH3A1.
ifosfamide is consumed under control of CYP2A6 [PMID 12136253]; CYP2B6 [PMID 15875221]; CYP2C8, CYP2C9; CYP3A4 [PMID 12136253, 15821045, 15875221]; CYP3A5 [PMID 15821045, 15875221].
Aldoifosfamide is used to produce Alcoifosfamide, Carboxyifosfamide, Isophosphamide mustard, acrolein.
Isophosphamide mustard is used to produce chloride.
acrolein is used to produce acrylic acid.
ifosfamide is used to produce 2-Dechloroethylifosfamide, 3-Dechloroethylifosfamide, 4-Hydroxyifosfamide, chloroacetaldehyde, hydrogen peroxide.
4-Hydroxyifosfamide is used to produce 4-Ketoifosfamide, Aldoifosfamide.
ALDH1A1 controls production of Carboxyifosfamide, acrylic acid.
ALDH3A1 controls production of acrylic acid.
Each of CYP2A6, CYP2C8, CYP2C9 controls production of 4-Hydroxyifosfamide.
Each of CYP2B6, CYP3A5 controls production of 2-Dechloroethylifosfamide, 3-Dechloroethylifosfamide, 4-Hydroxyifosfamide, chloroacetaldehyde, hydrogen peroxide.
CYP3A4 controls production of 2-Dechloroethylifosfamide, 3-Dechloroethylifosfamide, 4-Hydroxyifosfamide, chloroacetaldehyde; hydrogen peroxide [PMID 25061110].

Genes (8): ALDH1A1, ALDH3A1, CYP2A6, CYP2B6, CYP2C8, CYP2C9, CYP3A4, CYP3A5
Small molecules (14): 2-Dechloroethylifosfamide; 3-Dechloroethylifosfamide; 4-Hydroxyifosfamide; 4-Ketoifosfamide; Alcoifosfamide; Aldoifosfamide; Carboxyifosfamide; Isophosphamide mustard; acrolein; acrylic acid; chloride; chloroacetaldehyde; hydrogen peroxide; ifosfamide

Pathway: Ifosfamide Metabolism Pathway